# CDC42-FCHSD2-WASL complex

Organism: Homo sapiens
Source: CORUM
Cell line: epithelial cells
Purification: biochemical
Reference: PMID 34520816

It was suggested that FCHSD2 cooperates with CDC42 and N-WASP to regulate cell protrusion formation in a membrane-dependent manner (PMID: 34520816).

Subunits (3):
- WASL (WASP like actin nucleation promoting factor): Actin nucleation-promoting factor WASL
- CDC42 (cell division cycle 42): Cell division control protein 42 homolog
- FCHSD2 (FCH and double SH3 domains 2): F-BAR and double SH3 domains protein 2

Synonyms: CDC42-FCHSD2-N-WASP complex
Functions: regulation of cell projection assembly
